MNXR171994: reaction in the MetaNetX namespace

Reaction: angiotensin-(1-9) (MNXM1105041) + H2O (WATER) = L-phenylalanyl-L-histidine (MNXM1105082) + angiotensin-(1-7) (MNXM5180)
Mass and charge balanced.

The same reaction in each source database:
- Rhea 63548: angiotensin-(1-9) + H2O = L-phenylalanyl-L-histidine + angiotensin-(1-7)
